MNXR117366: reaction in the MetaNetX namespace

Reaction: 9(10)-EpODE (MNXM10465) + an oxidized flavin (MNXM729100) + H2O (WATER) = (9Z,12Z,15Z)-octadecatrienoate (MNXM1108303) + a reduced flavin (MNXM728238) + O2 (MNXM735438)
Not balanced or not checked.
Compounds:
- 9(10)-EpODE (MNXM10465; chebi:88441), C18H30O3, charge 0, SMILES CC/C=C\C/C=C\CC1OC1CCCCCCCC(=O)O
- an oxidized flavin (MNXM729100; chebi:60531), C12H8N4O2*, charge -1, SMILES [*]N1C2=CC(C)=C(C)C=C2N=C2C(=O)[N-]C(=O)N=C21
- H2O (WATER; mnx:WATER), H2O, charge 0, SMILES [H]O[H]
- (9Z,12Z,15Z)-octadecatrienoate (MNXM1108303; chebi:32387), C18H29O2, charge -1, SMILES CC/C=C\C/C=C\C/C=C\CCCCCCCC(=O)[O-]
- a reduced flavin (MNXM728238; chebi:62787), C12H11N4O2*, charge 0, SMILES [*]N1C2=CC(C)=C(C)C=C2NC2=C1NC(=O)NC2=O
- O2 (MNXM735438; chebi:15379), O2, charge 0, SMILES O=O
EC numbers: 1.14.14.M33

The same reaction in each source database:
- MetaCyc RXN-12137: alpha-linolenate + dioxygen + a reduced [NADPH-hemoprotein reductase] => (12Z,15Z)-9,10-epoxyoctadeca-12,15-dienoate + an oxidized [NADPH-hemoprotein reductase] + H2O
